Curated chemical-gene interactions, Comparative Toxicogenomics Database
Organism: Rattus norvegicus

Effects on cell and tissue processes:
- the compound results in decreased cellular metabolic process, in Cerebral Cortex, Cells, Cultured (PMID 39956257)

Compound: 4-iodo-2,5-dimethoxy-beta-phenethylamine (MeSH C521995)
